Pathway figure: Rate diagram of transcription initiation
Paper: Monitoring Abortive Initiation. Lilian M. Hsu. Methods. ;47(1):25-36. PMC2647590, F3

Caption: Rate diagram of transcription initiation. This figure was previously described in Ref. . The sequential pathway of transcription initiation shows RNA polymerase (R) first binds the promoter (P) to form a closed complex (RPc) with an equilibrium constant KB. RPc next isomerizes to form the open complex (RPo) with a forward rate constant k2 and a reverse rate constant k−2. The open complexes are competent at de novo initiation, and in the presence of NTP, forms initial transcribing complexes (designated by the numbers 2, 3, 4, 5, 6 to indicate the position of the ITC) which abortively release their nascent RNAs to different degrees (as indicated by the length of the downward arrow). After some rounds of abortive initiation, all ITCs eventually escape with a rate constant kE to form ternary elongation complex (TEC) which can be processively elongated to form the full-length (FL) RNA. Here, kE, the rate constant of escape, is measured from pre-formed open complexes under single-cycle transcription condition as the rate of (short) FL RNA synthesis. As such, kE represents a composite constant which encompasses the rates of all of the abortive initiation steps before escape, the escape step itself, and the rates of all of the elongation steps (~20 steps) after escape. The sequential pathway predicts that every RNA polymerase molecule eventually escapes to synthesize the full-length RNA. The branched pathway model of transcription initiation shows the formation of productive and unproductive open complexes (RPo and RPo’, respectively) at a promoter. In the presence of NTP, RPo forms productive ITC which is capable of escape after some rounds of obligate abortive initiation. RPo’, however, forms unproductive ITCs (ITC’) that cannot escape and are trapped to perform continual abortive synthesis.
